Drug: Alitretinoin (USAN)
KEGG drug D02815
Also called: Panretin (TN)

Properties:
Formula: C20H28O2
Exact mass: 300.2089
Mol weight: 300.43

Efficacy:
Antineoplastic, Retinoid X receptor (RXR) agonist, Retinoic acid receptor (RAR) agonist

Diseases:
AIDS-related Kaposi's sarcoma

Targets:
NR2B (RXR)
NR1B (RAR)

Pathways of the targets:
PPAR signaling pathway (hsa03320)
Th17 cell differentiation (hsa04659)
Pathways in cancer (hsa05200)

Class:
Vitamin and mineral
DG01604  Retinol derivative

Classification:
Anatomical Therapeutic Chemical (ATC) classification > D DERMATOLOGICALS > D11 OTHER DERMATOLOGICAL PREPARATIONS > D11A OTHER DERMATOLOGICAL PREPARATIONS > D11AH Agents for dermatitis, excluding corticosteroids > D11AH04 Alitretinoin
Anatomical Therapeutic Chemical (ATC) classification > L ANTINEOPLASTIC AND IMMUNOMODULATING AGENTS > L01 ANTINEOPLASTIC AGENTS > L01X OTHER ANTINEOPLASTIC AGENTS > L01XF Retinoids for cancer treatment > L01XF02 Alitretinoin
USP drug classification > Antineoplastics > Retinoids > Alitretinoin
Drug groups > Vitamin and mineral > DG01604  Retinol derivative
Target-based classification of drugs > Nuclear receptors > Thyroid hormone like receptors > Retinoic acid receptor (RAR) > NR1B (RAR)
Target-based classification of drugs > Nuclear receptors > Hepatocyte nuclear factor 4 like receptors > Retinoid X receptor (RXR) > NR2B (RXR)
New drug approvals in the USA [br08319.html] > New molecular entities and new therapeutic biological products
New drug approvals in Europe [br08329.html] > European public assessment reports (EPAR) authorised medicine
New drug approvals in the USA, Europe and Japan [br08328.html] > Approval dates by FDA, EMA and PMDA

Comment:
Vitamin A derivative
Same as: C15493
ATC code: D11AH04 L01XF02
Product: D02815<US>

Cross-references:
CAS: 5300-03-8
PubChem: 17396973
ChEBI: 50648
PDB-CCD: 9CR[PDBj]
LigandBox: D02815
NIKKAJI: J528.606I
